MNXR203427: reaction in the MetaNetX namespace

Reaction: 24-methylpentacosanoyl-CoA + 2 H(+) + 2 NADPH = 24-methylpentacosan-1-ol + 2 NADP(+) + CoA
Mass and charge balanced.
Compounds:
- 24-methylpentacosanoyl-CoA (MNXM1411929; chebi:232002), C47H82N7O17P3S, charge -4, SMILES CC(C)CCCCCCCCCCCCCCCCCCCCCCC(=O)SCCNC(=O)CCNC(=O)[C@H](O)C(C)(C)COP(=O)([O-])OP(=O)([O-])OC[C@H]1O[C@@H](N2C=NC3=C2N=CN=C3N)[C@H](O)[C@@H]1OP(=O)([O-])[O-]
- H(+) (MNXM1; mnx:PROTON), H, charge 1, SMILES [H+]
- NADPH (MNXM738702; chebi:57783), C21H26N7O17P3, charge -4, SMILES NC(=O)C1=CN([C@@H]2O[C@H](COP(=O)([O-])OP(=O)([O-])OC[C@H]3O[C@@H](N4C=NC5=C4N=CN=C5N)[C@H](OP(=O)([O-])[O-])[C@@H]3O)[C@@H](O)[C@H]2O)C=CC1
- 24-methylpentacosan-1-ol (MNXM150726; chebi:84917), C26H54O, charge 0, SMILES CC(C)CCCCCCCCCCCCCCCCCCCCCCCO
- NADP(+) (MNXM5; chebi:58349), C21H25N7O17P3, charge -3, SMILES NC(=O)C1=CC=C[N+]([C@@H]2O[C@H](COP(=O)([O-])OP(=O)([O-])OC[C@H]3O[C@@H](N4C=NC5=C4N=CN=C5N)[C@H](OP(=O)([O-])[O-])[C@@H]3O)[C@@H](O)[C@H]2O)=C1
- CoA (MNXM727276; chebi:57287), C21H32N7O16P3S, charge -4, SMILES CC(C)(COP(=O)([O-])OP(=O)([O-])OC[C@H]1O[C@@H](N2C=NC3=C2N=CN=C3N)[C@H](O)[C@@H]1OP(=O)([O-])[O-])[C@@H](O)C(=O)NCCC(=O)NCCS

The same reaction in each source database:
- Rhea 81779: 24-methylpentacosanoyl-CoA + 2 NADPH + 2 H(+) = 24-methylpentacosan-1-ol + 2 NADP(+) + CoA
